DUMP biosynthesis in Xylella fastidiosa (strain M12)

Class: Pyrimidine metabolism

Sub-pathway: dUMP from dCTP (dUTP route)
Step 1 of 2: dCTP deaminase, gene dcd (Xfasm12_2079), UniProt B0U5C4, EC 3.5.4.13
  dCTP + H2O + H(+) = dUTP + NH4(+) [RHEA:22680]
  Evidence for the pathway: by sequence model
Step 2 of 2: Deoxyuridine 5'-triphosphate nucleotidohydrolase, gene dut (Xfasm12_0127), UniProt B0U1I2, EC 3.6.1.23
  dUTP + H2O = dUMP + diphosphate + H(+) [RHEA:10248]
  Cofactors: Mg(2+)
  Evidence for the pathway: by sequence model
